Regulon: PhnR regulon
Organism: Vibrio parahaemolyticus RIMD 2210633
Source: RegPrecise 3
Regulator type: Transcription factor
Regulation mode: repressor
Size: 15 genes in 5 operons
Method: comparative genomics reconstruction; positions are relative to the first gene's start codon
Biological process: Phosphonate utilization; 2-aminoethylphosphonate utilization
Regulator family: GntR/Others
Regulator locus tag: VPA0240
Regulog: PhnR - Vibrionales

Regulated operons:
Operon phnS2-PF01663-phnU2-phnV2-phnT2-COG0560
  Sites: ATTCTGACCTAGTCCAATAG at -211 (score 4.2); TTACTGACCTAGTCCAGAAG at -30 (score 3.8)
  phnS2 (VPA0354): 2-aminoethylphosphonate ABC transporter, periplasmic binding component (TC 3.A.1.9.1)
  PF01663 (VPA0353): type I phosphodiesterase
  phnU2 (VPA0352): 2-aminoethylphosphonate ABC transporter, permease protein I (TC 3.A.1.9.1)
  phnV2 (VPA0351): 2-aminoethylphosphonate ABC transporter, permease protein II (TC 3.A.1.9.1)
  phnT2 (VPA0350): 2-aminoethylphosphonate ABC transporter, ATP-binding protein (TC 3.A.1.9.1)
  COG0560 (VPA0349): Phosphoserine phosphatase (EC 3.1.3.3)
Operon phnW-COG0160-phnX
  Sites: ATTTTGGTCTGTACCAGTTG at -240 (score 5.4); TTTCTGGTGTAGACCAATTA at -42 (score 5)
  phnW (VPA0235): 2-aminoethylphosphonate:pyruvate aminotransferase (EC 2.6.1.37)
  COG0160 (VPA0234): 4-aminobutyrate aminotransferase and related aminotransferases
  phnX (VPA0233): 2-phosphonoacetaldehyde hydrolase (EC 3.11.1.1)
Operon phnR2
  Site: CTATTGGACTAGGTCAGAAT at -18 (score 3.6)
  phnR2 (VPA0355): 2-aminoethylphosphonate utilization regulator, GntR family
Operon phnT-phnU-phnR-VCA0599
  Site: AAGTTGGTATATACCATTTG at -31 (score 5.6)
  phnT (VPA0238): 2-aminoethylphosphonate ABC transporter, ATP-binding protein (TC 3.A.1.9.1)
  phnU (VPA0239): 2-aminoethylphosphonate ABC transporter, permease protein I (TC 3.A.1.9.
  phnR (VPA0240): 2-aminoethylphosphonate utilization regulator, GntR family
  VCA0599 (VPA0241): Permease of the drug/metabolite transporter (DMT) superfamily
Operon phnS
  Sites: TAATTGGTCTACACCAGAAA at -246 (score 5); CAACTGGTACAGACCAAAAT at -48 (score 5.4)
  phnS (VPA0236): 2-aminoethylphosphonate ABC transporter, periplasmic binding component (TC 3.A.1.9.1)
